Major pathologic processes underlying atherosclerosis and relevant nanoparticle targeting mechanisms
Nanoparticle Drug Delivery Systems for Atherosclerosis: Precision Targeting, Inflammatory Modulation, and Plaque Stabilization. Yunqi Zhang, et al. Adv Sci (Weinh). 2025 Sep;12(36). PMC12463135, F1

Major pathologic processes underlying atherosclerosis and relevant nanoparticle targeting mechanisms. Atherosclerosis is driven by a pathologic interplay between endothelial cells, macrophages, and vascular smooth muscle cells (VSMCs) and is also informed by inflammation and oxidative stress. A comprehensive understanding of these mechanisms is crucial to the development of targeted, efficient therapies. Hyperglycemia and hyperlipidemia exacerbate atherosclerosis via several convergent mechanisms. A) These metabolic disturbances activate the NF‐κB signaling pathway in endothelial cells, upregulating adhesion molecules and monocyte chemoattractant protein‐1 (MCP‐1) and promoting monocyte adhesion and transendothelial migration. Simultaneously, hyperglycemia and hyperlipidemia activate nucleotide‐binding oligomerization domain‐like receptor protein 3 (NLRP3) inflammasomes, leading to the maturation of proinflammatory cytokines [e.g., interleukin‐1β (IL‐1β) and IL‐18] and increasing vascular inflammation within atherosclerotic lesions. B) By inducing redox imbalance, hyperglycemia and hyperlipidemia can also influence endothelial cell activation, macrophage polarization, autophagy, and programmed cell death, all of which contribute to plaque progression. C) nanoparticles can be designed to selectively accumulate within atherosclerotic plaques, either via specific ligand–receptor interactions or via the release of therapeutic agents only in response to unique lesion microenvironments. This highly targeted approach reduces nonspecific distribution to healthy tissues and minimizes adverse effects

Automatic matches of the figure's words to Homo sapiens gene names (unchecked): VCAM1, ICAM1, BAX, NLRP3, CD44
